Organism: Homo sapiens

Regulation collected from pathway and interaction resources:
AR (Androgen receptor) regulates transcription of [this gene product] [HTRIdb; PMID 20610535]
HIF1A (Hypoxia-inducible factor 1-alpha) regulates transcription of [this gene product] [HTRIdb; PMID 19828020]

Intercellular roles and location: intracellular

Target: MRPL14
Identifier: Q6P1L8
Protein name: Large ribosomal subunit protein uL14m